BioModels MODEL0403888565: Nutsch2005_phototaxis_noncyc_spontaneous (part 1 of 6)

Publication: PMID 17708428

A quantitative model of the switch cycle of an archaeal flagellar motor and its sensory control, Nutsch et al, Biophys. J. 2005 ( 16192281 ) and del Rosario et al, IET Syst. Biol. 2007 17708428 . This is the non-cyclic model for spontaneous simulations used in creating Figure 5C of del Rosario 2007. The value plotted in the figure is ks*A_43(t)/max(ks*A_43(t)), where ks is a model parameter. In the figure, the asymmetric model with 10% and 50% increase in parameter R_cw are compared with data for spontaneous, repellent and attractant stimuli.
There are 5 SBML models provided:
spontaneous simulations (all light parameters Iuv, Ibl and Ior are zero)
repellent dark (sensor via SRII but with Ibl = 0)
repellent light (sensor via SRII)
attractant dark (sensor via SRI but with Iuv=Ior=0)
attractant light (sensor via SRI)
The 5 SBML files are "symmetric" models since the parameters in the clockwise and counter-clockwise directions are equal. For the asymmetric simulations in Figure 5c, parameter R_cw must be increased 10% and 50%.
We provide the following Matlab code to plot figure 5c using the Systems Biology Toolbox:
---- begining of Matlab code
myodeoptions = odeset('AbsTol', 1e-10, 'RelTol', 1e-8);
dark1 = linspace(0, 2, 1000);
lighton = linspace(2, 2+0.02, 100);
dark2 = linspace(2+0.02, 60, 1000)
%for spontaneous, no need to separate since all dark
tspan = [dark1,lighton(2:end),dark2(2:end)];
sbmodspont = SBmodel('Nutsch2005_phototaxis_noncyc_spont.xml');
sbmodrepdark = SBmodel('Nutsch2005_phototaxis_noncyc_rep_dark.xml');
sbmodreplight = SBmodel('Nutsch2005_phototaxis_noncyc_rep_light.xml');
sbmodattdark = SBmodel('Nutsch2005_phototaxis_noncyc_att_dark.xml');
sbmodattlight = SBmodel('Nutsch2005_phototaxis_noncyc_att_light.xml');
R_cw_nominal = SBparameters(sbmodspont, 'R_cw');
R_cw_10inc = R_cw_nominal + 0.1*R_cw_nominal;
R_cw_50inc = R_cw_nominal + 0.5*R_cw_nominal;
sbmodspont10 = SBparameters(sbmodspont, 'R_cw', R_cw_10inc);
sbmodspont50 = SBparameters(sbmodspont, 'R_cw', R_cw_50inc);
clear sbmodspont
sbmodrepdark10 = SBparameters(sbmodrepdark, 'R_cw', R_cw_10inc);
sbmodreplight10 = SBparameters(sbmodreplight, 'R_cw', R_cw_10inc);
sbmodrepdark50 = SBparameters(sbmodrepdark, 'R_cw', R_cw_50inc);
sbmodreplight50 = SBparameters(sbmodreplight, 'R_cw', R_cw_50inc);
clear sbmodrepdark sbmodreplight
sbmodattdark10 = SBparameters(sbmodattdark, 'R_cw', R_cw_10inc);
sbmodattlight10 = SBparameters(sbmodattlight, 'R_cw', R_cw_10inc);
sbmodattdark50 = SBparameters(sbmodattdark, 'R_cw', R_cw_50inc);
sbmodattlight50 = SBparameters(sbmodattlight, 'R_cw', R_cw_50inc);
clear sbmodattdark sbmodattlight
%Asymmetric Spontaneous Simulations, 10% increase in parameter R_cw
sboutput_spont_Rcw10 = SBsimulate(sbmodspont10, 'ode15s', tspan, [], myodeoptions);
%Asymmetric Spontaneous Simulations, 50% increase in parameter R_cw
sboutput_spont_Rcw50 = SBsimulate(sbmodspont50, 'ode15s', tspan, [], myodeoptions);
%Asymmetric Repellent Simulations, 10% increase in parameter R_cw
sboutput_rep_dark1_Rcw10 = SBsimulate(sbmodrepdark10, 'ode15s', dark1, [], myodeoptions);
initcondafterdark1 = sboutput_rep_dark1_Rcw10.statevalues(end,:);
sboutput_rep_light_Rcw10 = SBsimulate(sbmodreplight10, 'ode15s', lighton, initcondafterdark1, myodeoptions);
initcondafterlight = sboutput_rep_light_Rcw10.statevalues(end,:);
sboutput_rep_dark2_Rcw10 = SBsimulate(sbmodrepdark10, 'ode15s', dark2, initcondafterlight, myodeoptions);
%Asymmetric Repellent Simulations, 50% increase in parmaeter R_cw
sboutput_rep_dark1_Rcw50 = SBsimulate(sbmodrepdark50, 'ode15s', dark1, [], myodeoptions);
initcondafterdark1 = sboutput_rep_dark1_Rcw50.statevalues(end,:);
sboutput_rep_light_Rcw50 = SBsimulate(sbmodreplight50, 'ode15s', lighton, initcondafterdark1, myodeoptions);
initcondafterlight = sboutput_rep_light_Rcw50.statevalues(end,:);
sboutput_rep_dark2_Rcw50 = SBsimulate(sbmodrepdark50, 'ode15s', dark2, initcondafterlight, myodeoptions);
%Asymmetric Attractant Simulations, 10% increase in parameter R_cw
sboutput_att_dark1_Rcw10 = SBsimulate(sbmodattdark10, 'ode15s', dark1, [], myodeoptions);
initcondafterdark1 = sboutput_att_dark1_Rcw10.statevalues(end,:);
sboutput_att_light_Rcw10 = SBsimulate(sbmodattlight10, 'ode15s', lighton, initcondafterdark1, myodeoptions);
initcondafterlight = sboutput_att_light_Rcw10.statevalues(end,:);
sboutput_att_dark2_Rcw10 = SBsimulate(sbmodattdark10, 'ode15s', dark2, initcondafterlight, myodeoptions);
%Asymmetric Attractant Simulations, 50% increase in parameter R_cw
sboutput_att_dark1_Rcw50 = SBsimulate(sbmodattdark50, 'ode15s', dark1, [], myodeoptions);
initcondafterdark1 = sboutput_att_dark1_Rcw50.statevalues(end,:);
sboutput_att_light_Rcw50 = SBsimulate(sbmodattlight50, 'ode15s', lighton, initcondafterdark1, myodeoptions);
initcondafterlight = sboutput_att_light_Rcw50.statevalues(end,:);
sboutput_att_dark2_Rcw50 = SBsimulate(sbmodattdark50, 'ode15s', dark2, initcondafterlight, myodeoptions);
A44cwindex = stateindexSB(sbmodspont10, 'A_cw43');
A44ccwindex = stateindexSB(sbmodspont10, 'A_ccw43');
ks_cw = SBparameters(sbmodspont10, 'ks_cw');
ks_cc = SBparameters(sbmodspont10, 'ks_cc');
yfig5cspontRcw10 = (sboutput_spont_Rcw10.statevalues(:, A44cwindex)*ks_cw + sboutput_spont_Rcw10.statevalues(:, A44ccwindex)*ks_cc) / ...
max(sboutput_spont_Rcw10.statevalues(:, A44cwindex)*ks_cw + sboutput_spont_Rcw10.statevalues(:, A44ccwindex)*ks_cc);
yfig5cspontRcw50 = (sboutput_spont_Rcw50.statevalues(:, A44cwindex)*ks_cw + sboutput_spont_Rcw50.statevalues(:, A44ccwindex)*ks_cc) / ...
max(sboutput_spont_Rcw50.statevalues(:, A44cwindex)*ks_cw + sboutput_spont_Rcw50.statevalues(:, A44ccwindex)*ks_cc);
A44cwindex = stateindexSB(sbmodrepdark10, 'A_cw43');
A44ccwindex = stateindexSB(sbmodrepdark10, 'A_ccw43');
ks_cw = SBparameters(sbmodrepdark10, 'ks_cw');
ks_cc = SBparameters(sbmodrepdark10, 'ks_cc');
tfig5crepRcw10 = [sboutput_rep_dark1_Rcw10.time(:)', sboutput_rep_light_Rcw10.time(:)', sboutput_rep_dark2_Rcw10.time(:)'];
A44cwrepRcw10 = [sboutput_rep_dark1_Rcw10.statevalues(:, A44cwindex);
sboutput_rep_light_Rcw10.statevalues(:, A44cwindex);
sboutput_rep_dark2_Rcw10.statevalues(:, A44cwindex)];
A44ccwrepRcw10 = [sboutput_rep_dark1_Rcw10.statevalues(:, A44ccwindex);
sboutput_rep_light_Rcw10.statevalues(:, A44ccwindex);
sboutput_rep_dark2_Rcw10.statevalues(:, A44ccwindex)];
yfig5crepRcw10 = (A44cwrepRcw10*ks_cw + A44ccwrepRcw10*ks_cc) / ...
max(A44cwrepRcw10*ks_cw + A44ccwrepRcw10*ks_cc);
tfig5crepRcw50 = [sboutput_rep_dark1_Rcw50.time(:)', sboutput_rep_light_Rcw50.time(:)', sboutput_rep_dark2_Rcw50.time(:)'];
A44cwrepRcw50 = [sboutput_rep_dark1_Rcw50.statevalues(:, A44cwindex);
sboutput_rep_light_Rcw50.statevalues(:, A44cwindex);
sboutput_rep_dark2_Rcw50.statevalues(:, A44cwindex)];
A44ccwrepRcw50 = [sboutput_rep_dark1_Rcw50.statevalues(:, A44ccwindex);
sboutput_rep_light_Rcw50.statevalues(:, A44ccwindex);
sboutput_rep_dark2_Rcw50.statevalues(:, A44ccwindex)];
yfig5crepRcw50 = (A44cwrepRcw50*ks_cw + A44ccwrepRcw50*ks_cc) / ...
max(A44cwrepRcw50*ks_cw + A44ccwrepRcw50*ks_cc);
A44cwindex = stateindexSB(sbmodattdark10, 'A_cw43');
A44ccwindex = stateindexSB(sbmodattdark10, 'A_ccw43');
ks_cw = SBparameters(sbmodattdark10, 'ks_cw');
ks_cc = SBparameters(sbmodattdark10, 'ks_cc');
tfig5cattRcw10 = [sboutput_att_dark1_Rcw10.time(:)', sboutput_att_light_Rcw10.time(:)', sboutput_att_dark2_Rcw10.time(:)'];
A44cwattRcw10 = [sboutput_att_dark1_Rcw10.statevalues(:, A44cwindex);
sboutput_att_light_Rcw10.statevalues(:, A44cwindex);
sboutput_att_dark2_Rcw10.statevalues(:, A44cwindex)];
A44ccwattRcw10 = [sboutput_att_dark1_Rcw10.statevalues(:, A44ccwindex);
sboutput_att_light_Rcw10.statevalues(:, A44ccwindex);
sboutput_att_dark2_Rcw10.statevalues(:, A44ccwindex)];
yfig5cattRcw10 = (A44cwattRcw10*ks_cw + A44ccwattRcw10*ks_cc) / ...
max(A44cwattRcw10*ks_cw + A44ccwattRcw10*ks_cc);
tfig5cattRcw50 = [sboutput_att_dark1_Rcw50.time(:)', sboutput_att_light_Rcw50.time(:)', sboutput_att_dark2_Rcw50.time(:)'];
A44cwattRcw50 = [sboutput_att_dark1_Rcw50.statevalues(:, A44cwindex);
sboutput_att_light_Rcw50.statevalues(:, A44cwindex);
sboutput_att_dark2_Rcw50.statevalues(:, A44cwindex)];
A44ccwattRcw50 = [sboutput_att_dark1_Rcw50.statevalues(:, A44ccwindex);
sboutput_att_light_Rcw50.statevalues(:, A44ccwindex);
sboutput_att_dark2_Rcw50.statevalues(:, A44ccwindex)];
yfig5cattRcw50 = (A44cwattRcw50*ks_cw + A44ccwattRcw50*ks_cc) / ...
max(A44cwattRcw50*ks_cw + A44ccwattRcw50*ks_cc);
figure
plot(tfig5crepRcw10, yfig5crepRcw10, 'y', 'linewidth', 2)
hold on
plot(tfig5crepRcw50, yfig5crepRcw50, 'k')
legend('R_{cw} increased 10%', 'R_{cw} increased 50%')
plot(sboutput_spont_Rcw10.time, yfig5cspontRcw10, 'y', 'linewidth', 2)
plot(sboutput_spont_Rcw50.time, yfig5cspontRcw50, 'k')
plot(tfig5cattRcw10, yfig5cattRcw10, 'y', 'linewidth', 2)
plot(tfig5cattRcw50, yfig5cattRcw50, 'k')
grid on
myaxis = axis; axis([0 60 0 1.2])
text(1, 1.1, 'repellent'); text(10, 1.1, 'spontaneous'); text(25, 1.1, 'attractant')
xlabel('time, s'); ylabe

Compartments: cell (size 1)

Species
- R_cw0: initial 0
- R_ccw0: initial 0
- R_cw1: initial 0
- R_ccw1: initial 0
- R_cw2: initial 0
- R_ccw2: initial 0
- R_cw3: initial 0
- R_ccw3: initial 0
- R_cw4: initial 0
- R_ccw4: initial 0
- R_cw5: initial 0
- R_ccw5: initial 0
- R_cw6: initial 0
- R_ccw6: initial 0
- R_cw7: initial 0
- R_ccw7: initial 0
- R_cw8: initial 0
- R_ccw8: initial 0
- R_cw9: initial 0
- R_ccw9: initial 0
- R_cw10: initial 0
- R_ccw10: initial 0
- R_cw11: initial 0
- R_ccw11: initial 0
- R_cw12: initial 0
- R_ccw12: initial 0
- R_cw13: initial 0
- R_ccw13: initial 0
- R_cw14: initial 0
- R_ccw14: initial 0
- R_cw15: initial 0
- R_ccw15: initial 0
- R_cw16: initial 0
- R_ccw16: initial 0
- R_cw17: initial 0
- R_ccw17: initial 0
- R_cw18: initial 0
- R_ccw18: initial 0
- R_cw19: initial 0
- R_ccw19: initial 0
- R_cw20: initial 0
- R_ccw20: initial 0
- R_cw21: initial 0
- R_ccw21: initial 0
- R_cw22: initial 0
- R_ccw22: initial 0
- R_cw23: initial 0
- R_ccw23: initial 0
- R_cw24: initial 0
- R_ccw24: initial 0
- R_cw25: initial 0
- R_ccw25: initial 0
- R_cw26: initial 0
- R_ccw26: initial 0
- R_cw27: initial 0
- R_ccw27: initial 0
- R_cw28: initial 0
- R_ccw28: initial 0
- R_cw29: initial 0
- R_ccw29: initial 0
- R_cw30: initial 0
- R_ccw30: initial 0
- R_cw31: initial 0
- R_ccw31: initial 0
- R_cw32: initial 0
- R_ccw32: initial 0
- R_cw33: initial 0
- R_ccw33: initial 0
- R_cw34: initial 0
- R_ccw34: initial 0
- R_cw35: initial 0
- R_ccw35: initial 0
- R_cw36: initial 0
- R_ccw36: initial 0
- R_cw37: initial 0
- R_ccw37: initial 0
- R_cw38: initial 0
- R_ccw38: initial 0
- R_cw39: initial 0
- R_ccw39: initial 0
- R_cw40: initial 0
- R_ccw40: initial 0
- R_cw41: initial 0
- R_ccw41: initial 0
- R_cw42: initial 0
- R_ccw42: initial 0
- R_cw43: initial 0
- R_ccw43: initial 0
- R_cw44: initial 0
- R_ccw44: initial 0
- C_cw0: initial 0
- C_ccw0: initial 0
- C_cw1: initial 0
- C_ccw1: initial 0
- C_cw2: initial 0
- C_ccw2: initial 0
- C_cw3: initial 0
- C_ccw3: initial 0
- C_cw4: initial 0
- C_ccw4: initial 0
- C_cw5: initial 0
- C_ccw5: initial 0
- C_cw6: initial 0
- C_ccw6: initial 0
- C_cw7: initial 0
- C_ccw7: initial 0
- C_cw8: initial 0
- C_ccw8: initial 0
- C_cw9: initial 0
- C_ccw9: initial 0
- C_cw10: initial 0
- C_ccw10: initial 0
- C_cw11: initial 0
- C_ccw11: initial 0
- C_cw12: initial 0
- C_ccw12: initial 0
- C_cw13: initial 0
- C_ccw13: initial 0
- C_cw14: initial 0
- C_ccw14: initial 0
- C_cw15: initial 0
- C_ccw15: initial 0
- C_cw16: initial 0
- C_ccw16: initial 0
- C_cw17: initial 0
- C_ccw17: initial 0
- C_cw18: initial 0
- C_ccw18: initial 0
- C_cw19: initial 0
- C_ccw19: initial 0
- C_cw20: initial 0
- C_ccw20: initial 0
- C_cw21: initial 0
- C_ccw21: initial 0
- C_cw22: initial 0
- C_ccw22: initial 0
- C_cw23: initial 0
- C_ccw23: initial 0
- C_cw24: initial 0
- C_ccw24: initial 0
- C_cw25: initial 0
- C_ccw25: initial 0
- C_cw26: initial 0
- C_ccw26: initial 0
- C_cw27: initial 0
- C_ccw27: initial 0
- C_cw28: initial 0
- C_ccw28: initial 0
- C_cw29: initial 0
- C_ccw29: initial 0
- C_cw30: initial 0
- C_ccw30: initial 0
- C_cw31: initial 0
- C_ccw31: initial 0
- C_cw32: initial 0
- C_ccw32: initial 0
- C_cw33: initial 0
- C_ccw33: initial 0
- C_cw34: initial 0
- C_ccw34: initial 0
- C_cw35: initial 0
- C_ccw35: initial 0
- C_cw36: initial 0
- C_ccw36: initial 0
- C_cw37: initial 0
- C_ccw37: initial 0
- C_cw38: initial 0
- C_ccw38: initial 0
- C_cw39: initial 0
- C_ccw39: initial 0
- C_cw40: initial 0
- C_ccw40: initial 0
- C_cw41: initial 0
- C_ccw41: initial 0
- C_cw42: initial 0
- C_ccw42: initial 0
- C_cw43: initial 0
- C_ccw43: initial 0
- C_cw44: initial 0
- C_ccw44: initial 0
- A_cw0: initial 0
- A_ccw0: initial 0
- A_cw1: initial 0
- A_ccw1: initial 0
- A_cw2: initial 0
- A_ccw2: initial 0
- A_cw3: initial 0
- A_ccw3: initial 0
- A_cw4: initial 0
- A_ccw4: initial 0
- A_cw5: initial 0
- A_ccw5: initial 0
- A_cw6: initial 0
- A_ccw6: initial 0
- A_cw7: initial 0
- A_ccw7: initial 0
- A_cw8: initial 0
- A_ccw8: initial 0
- A_cw9: initial 0
- A_ccw9: initial 0
- A_cw10: initial 0
- A_ccw10: initial 0
- A_cw11: initial 0
- A_ccw11: initial 0
- A_cw12: initial 0
- A_ccw12: initial 0
- A_cw13: initial 0
- A_ccw13: initial 0
- A_cw14: initial 0
- A_ccw14: initial 0
- A_cw15: initial 0
- A_ccw15: initial 0
- A_cw16: initial 0
- A_ccw16: initial 0
- A_cw17: initial 0
- A_ccw17: initial 0
- A_cw18: initial 0
- A_ccw18: initial 0
- A_cw19: initial 0
- A_ccw19: initial 0
- A_cw20: initial 0
- A_ccw20: initial 0
- A_cw21: initial 0
- A_ccw21: initial 0
- A_cw22: initial 0
- A_ccw22: initial 0
- A_cw23: initial 0
- A_ccw23: initial 0
- A_cw24: initial 0
- A_ccw24: initial 0
- A_cw25: initial 0
- A_ccw25: initial 0
- A_cw26: initial 0
- A_ccw26: initial 0
- A_cw27: initial 0
- A_ccw27: initial 0
- A_cw28: initial 0
- A_ccw28: initial 0
- A_cw29: initial 0
- A_ccw29: initial 0
- A_cw30: initial 0
- A_ccw30: initial 0
- A_cw31: initial 0
- A_ccw31: initial 0
- A_cw32: initial 0
- A_ccw32: initial 0
- A_cw33: initial 0
- A_ccw33: initial 0
- A_cw34: initial 0
- A_ccw34: initial 0
- A_cw35: initial 0
- A_ccw35: initial 0
- A_cw36: initial 0
- A_ccw36: initial 0
- A_cw37: initial 0
- A_ccw37: initial 0
- A_cw38: initial 0
- A_ccw38: initial 0
- A_cw39: initial 0
- A_ccw39: initial 0
- A_cw40: initial 0
- A_ccw40: initial 0
- A_cw41: initial 0
- A_ccw41: initial 0
- A_cw42: initial 0
- A_ccw42: initial 0
- A_cw43: initial 0
- A_ccw43: initial 0
- A_cw44: initial 0
- A_ccw44: initial 0
- E_cw0: initial 4.30142e-32
- E_ccw0: initial 4.34489e-34
- E_cw1: initial 1.31626e-29
- E_ccw1: initial 1.32956e-31
- E_cw2: initial 1.96913e-27
- E_ccw2: initial 1.98903e-29
- E_cw3: initial 1.91922e-25
- E_ccw3: initial 1.93861e-27
- E_cw4: initial 1.37026e-23
- E_ccw4: initial 1.38411e-25
- E_cw5: initial 7.63994e-22
- E_ccw5: initial 7.71715e-24
- E_cw6: initial 3.46299e-20
- E_ccw6: initial 3.49799e-22
- E_cw7: initial 1.31174e-18
- E_ccw7: initial 1.32499e-20
- E_cw8: initial 4.23583e-17
- E_ccw8: initial 4.27864e-19
- E_cw9: initial 1.18375e-15
- E_ccw9: initial 1.19572e-17
- E_cw10: initial 2.89646e-14
- E_ccw10: initial 2.92574e-16
- E_cw11: initial 6.25924e-13
- E_ccw11: initial 6.32251e-15
- E_cw12: initial 1.19732e-11
- E_ccw12: initial 1.20942e-13
- E_cw13: initial 1.99128e-10
- E_ccw13: initial 2.01141e-12
- E_cw14: initial 2.72667e-09
- E_ccw14: initial 2.75423e-11
- E_cw15: initial 2.85113e-08
- E_ccw15: initial 2.87995e-10
- E_cw16: initial 2.16147e-07
- E_ccw16: initial 2.18332e-09
- E_cw17: initial 1.18346e-06
- E_ccw17: initial 1.19542e-08
- E_cw18: initial 4.85264e-06
- E_ccw18: initial 4.90169e-08
- E_cw19: initial 1.57582e-05
- E_ccw19: initial 1.59175e-07
- E_cw20: initial 4.29808e-05
- E_ccw20: initial 4.34151e-07
- E_cw21: initial 0.000103804
- E_ccw21: initial 1.04853e-06
- E_cw22: initial 0.000231803
- E_ccw22: initial 2.34145e-06
- E_cw23: initial 0.000494512
- E_ccw23: initial 4.99509e-06
- E_cw24: initial 0.00103035
- E_ccw24: initial 1.04076e-05
- E_cw25: initial 0.00212192
- E_ccw25: initial 2.14335e-05
- E_cw26: initial 0.00432835
- E_ccw26: initial 4.37207e-05
- E_cw27: initial 0.00867911
- E_ccw27: initial 8.76678e-05
- E_cw28: initial 0.0168207
- E_ccw28: initial 0.000169906
- E_cw29: initial 0.0307198
- E_ccw29: initial 0.0003103
- E_cw30: initial 0.0511639
- E_ccw30: initial 0.000516807
- E_cw31: initial 0.0746672
- E_ccw31: initial 0.000754214
- E_cw32: initial 0.0909837
- E_ccw32: initial 0.000919027
- E_cw33: initial 0.087278
- E_ccw33: initial 0.000881596
- E_cw34: initial 0.087278
- E_ccw34: initial 0.000881596
- E_cw35: initial 0.0290482
- E_ccw35: initial 0.000293416
- E_cw36: initial 0.00846563
- E_ccw36: initial 8.55114e-05
- E_cw37: initial 0.00139407
- E_ccw37: initial 1.40816e-05
- E_cw38: initial 0.000120657
- E_ccw38: initial 1.21875e-06
- E_cw39: initial 5.1751e-06
- E_ccw39: initial 5.22738e-08
- E_cw40: initial 1.04487e-07
- E_ccw40: initial 1.05543e-09
- E_cw41: initial 9.40837e-10
- E_ccw41: initial 9.50341e-12
- E_cw42: initial 3.51746e-12
- E_ccw42: initial 3.55299e-14
- E_cw43: initial 4.85676e-15
- E_ccw43: initial 4.90582e-17
- E_cw44: initial 2.04128e-18
- E_ccw44: initial 2.06188e-20
- Start_cw: initial 0.01
- Start_ccw: initial 0.99
- Stop_cw: initial 0
- Stop_ccw: initial 0
- SRII487: initial 1
- SRII360: initial 0
- SRII540: initial 0
- M1: initial 1
- M0: initial 0
- CheYP_cw: initial 0
- CheYP_ccw: initial 0
- CheBP: initial 0
- meanAct: initial 0
- Csum_cw: initial 0
- Csum_ccw: initial 0
- Esum_cw: initial 1
- Esum_ccw: initial 1

Reactions
1. R_cw0ass: R_cw0 => R_cw1
   modifier: CheYP_cw (raises the rate)
   rate = CheYP_cw * R_cw0 * (44 - 0) * kassR_cw
   with kassR_cw = 0.5341
2. R_ccw0ass: R_ccw0 => R_ccw1
   modifier: CheYP_ccw (raises the rate)
   rate = CheYP_ccw * R_ccw0 * (44 - 0) * kassR_cc
   with kassR_cc = 0.5341
3. R_cw1ass: R_cw1 => R_cw2
   modifier: CheYP_cw (raises the rate)
   rate = CheYP_cw * R_cw1 * (44 - 1) * kassR_cw
   with kassR_cw = 0.5341
4. R_ccw1ass: R_ccw1 => R_ccw2
   modifier: CheYP_ccw (raises the rate)
   rate = CheYP_ccw * R_ccw1 * (44 - 1) * kassR_cc
   with kassR_cc = 0.5341
5. R_cw2ass: R_cw2 => R_cw3
   modifier: CheYP_cw (raises the rate)
   rate = CheYP_cw * R_cw2 * (44 - 2) * kassR_cw
   with kassR_cw = 0.5341
6. R_ccw2ass: R_ccw2 => R_ccw3
   modifier: CheYP_ccw (raises the rate)
   rate = CheYP_ccw * R_ccw2 * (44 - 2) * kassR_cc
   with kassR_cc = 0.5341
7. R_cw3ass: R_cw3 => R_cw4
   modifier: CheYP_cw (raises the rate)
   rate = CheYP_cw * R_cw3 * (44 - 3) * kassR_cw
   with kassR_cw = 0.5341
8. R_ccw3ass: R_ccw3 => R_ccw4
   modifier: CheYP_ccw (raises the rate)
   rate = CheYP_ccw * R_ccw3 * (44 - 3) * kassR_cc
   with kassR_cc = 0.5341
9. R_cw4ass: R_cw4 => R_cw5
   modifier: CheYP_cw (raises the rate)
   rate = CheYP_cw * R_cw4 * (44 - 4) * kassR_cw
   with kassR_cw = 0.5341
10. R_ccw4ass: R_ccw4 => R_ccw5
   modifier: CheYP_ccw (raises the rate)
   rate = CheYP_ccw * R_ccw4 * (44 - 4) * kassR_cc
   with kassR_cc = 0.5341
11. R_cw5ass: R_cw5 => R_cw6
   modifier: CheYP_cw (raises the rate)
   rate = CheYP_cw * R_cw5 * (44 - 5) * kassR_cw
   with kassR_cw = 0.5341
12. R_ccw5ass: R_ccw5 => R_ccw6
   modifier: CheYP_ccw (raises the rate)
   rate = CheYP_ccw * R_ccw5 * (44 - 5) * kassR_cc
   with kassR_cc = 0.5341
13. R_cw6ass: R_cw6 => R_cw7
   modifier: CheYP_cw (raises the rate)
   rate = CheYP_cw * R_cw6 * (44 - 6) * kassR_cw
   with kassR_cw = 0.5341
14. R_ccw6ass: R_ccw6 => R_ccw7
   modifier: CheYP_ccw (raises the rate)
   rate = CheYP_ccw * R_ccw6 * (44 - 6) * kassR_cc
   with kassR_cc = 0.5341
15. R_cw7ass: R_cw7 => R_cw8
   modifier: CheYP_cw (raises the rate)
   rate = CheYP_cw * R_cw7 * (44 - 7) * kassR_cw
   with kassR_cw = 0.5341
16. R_ccw7ass: R_ccw7 => R_ccw8
   modifier: CheYP_ccw (raises the rate)
   rate = CheYP_ccw * R_ccw7 * (44 - 7) * kassR_cc
   with kassR_cc = 0.5341
17. R_cw8ass: R_cw8 => R_cw9
   modifier: CheYP_cw (raises the rate)
   rate = CheYP_cw * R_cw8 * (44 - 8) * kassR_cw
   with kassR_cw = 0.5341
18. R_ccw8ass: R_ccw8 => R_ccw9
   modifier: CheYP_ccw (raises the rate)
   rate = CheYP_ccw * R_ccw8 * (44 - 8) * kassR_cc
   with kassR_cc = 0.5341
19. R_cw9ass: R_cw9 => R_cw10
   modifier: CheYP_cw (raises the rate)
   rate = CheYP_cw * R_cw9 * (44 - 9) * kassR_cw
   with kassR_cw = 0.5341
20. R_ccw9ass: R_ccw9 => R_ccw10
   modifier: CheYP_ccw (raises the rate)
   rate = CheYP_ccw * R_ccw9 * (44 - 9) * kassR_cc
   with kassR_cc = 0.5341
21. R_cw10ass: R_cw10 => R_cw11
   modifier: CheYP_cw (raises the rate)
   rate = CheYP_cw * R_cw10 * (44 - 10) * kassR_cw
   with kassR_cw = 0.5341
22. R_ccw10ass: R_ccw10 => R_ccw11
   modifier: CheYP_ccw (raises the rate)
   rate = CheYP_ccw * R_ccw10 * (44 - 10) * kassR_cc
   with kassR_cc = 0.5341
23. R_cw11ass: R_cw11 => R_cw12
   modifier: CheYP_cw (raises the rate)
   rate = CheYP_cw * R_cw11 * (44 - 11) * kassR_cw
   with kassR_cw = 0.5341
24. R_ccw11ass: R_ccw11 => R_ccw12
   modifier: CheYP_ccw (raises the rate)
   rate = CheYP_ccw * R_ccw11 * (44 - 11) * kassR_cc
   with kassR_cc = 0.5341
25. R_cw12ass: R_cw12 => R_cw13
   modifier: CheYP_cw (raises the rate)
   rate = CheYP_cw * R_cw12 * (44 - 12) * kassR_cw
   with kassR_cw = 0.5341
26. R_ccw12ass: R_ccw12 => R_ccw13
   modifier: CheYP_ccw (raises the rate)
   rate = CheYP_ccw * R_ccw12 * (44 - 12) * kassR_cc
   with kassR_cc = 0.5341
27. R_cw13ass: R_cw13 => R_cw14
   modifier: CheYP_cw (raises the rate)
   rate = CheYP_cw * R_cw13 * (44 - 13) * kassR_cw
   with kassR_cw = 0.5341
28. R_ccw13ass: R_ccw13 => R_ccw14
   modifier: CheYP_ccw (raises the rate)
   rate = CheYP_ccw * R_ccw13 * (44 - 13) * kassR_cc
   with kassR_cc = 0.5341
29. R_cw14ass: R_cw14 => R_cw15
   modifier: CheYP_cw (raises the rate)
   rate = CheYP_cw * R_cw14 * (44 - 14) * kassR_cw
   with kassR_cw = 0.5341
30. R_ccw14ass: R_ccw14 => R_ccw15
   modifier: CheYP_ccw (raises the rate)
   rate = CheYP_ccw * R_ccw14 * (44 - 14) * kassR_cc
   with kassR_cc = 0.5341
31. R_cw15ass: R_cw15 => R_cw16
   modifier: CheYP_cw (raises the rate)
   rate = CheYP_cw * R_cw15 * (44 - 15) * kassR_cw
   with kassR_cw = 0.5341
32. R_ccw15ass: R_ccw15 => R_ccw16
   modifier: CheYP_ccw (raises the rate)
   rate = CheYP_ccw * R_ccw15 * (44 - 15) * kassR_cc
   with kassR_cc = 0.5341
33. R_cw16ass: R_cw16 => R_cw17
   modifier: CheYP_cw (raises the rate)
   rate = CheYP_cw * R_cw16 * (44 - 16) * kassR_cw
   with kassR_cw = 0.5341
34. R_ccw16ass: R_ccw16 => R_ccw17
   modifier: CheYP_ccw (raises the rate)
   rate = CheYP_ccw * R_ccw16 * (44 - 16) * kassR_cc
   with kassR_cc = 0.5341
35. R_cw17ass: R_cw17 => R_cw18
   modifier: CheYP_cw (raises the rate)
   rate = CheYP_cw * R_cw17 * (44 - 17) * kassR_cw
   with kassR_cw = 0.5341
36. R_ccw17ass: R_ccw17 => R_ccw18
   modifier: CheYP_ccw (raises the rate)
   rate = CheYP_ccw * R_ccw17 * (44 - 17) * kassR_cc
   with kassR_cc = 0.5341
37. R_cw18ass: R_cw18 => R_cw19
   modifier: CheYP_cw (raises the rate)
   rate = CheYP_cw * R_cw18 * (44 - 18) * kassR_cw
   with kassR_cw = 0.5341
38. R_ccw18ass: R_ccw18 => R_ccw19
   modifier: CheYP_ccw (raises the rate)
   rate = CheYP_ccw * R_ccw18 * (44 - 18) * kassR_cc
   with kassR_cc = 0.5341
39. R_cw19ass: R_cw19 => R_cw20
   modifier: CheYP_cw (raises the rate)
   rate = CheYP_cw * R_cw19 * (44 - 19) * kassR_cw
   with kassR_cw = 0.5341
40. R_ccw19ass: R_ccw19 => R_ccw20
   modifier: CheYP_ccw (raises the rate)
   rate = CheYP_ccw * R_ccw19 * (44 - 19) * kassR_cc
   with kassR_cc = 0.5341
41. R_cw20ass: R_cw20 => R_cw21
   modifier: CheYP_cw (raises the rate)
   rate = CheYP_cw * R_cw20 * (44 - 20) * kassR_cw
   with kassR_cw = 0.5341
42. R_ccw20ass: R_ccw20 => R_ccw21
   modifier: CheYP_ccw (raises the rate)
   rate = CheYP_ccw * R_ccw20 * (44 - 20) * kassR_cc
   with kassR_cc = 0.5341
43. R_cw21ass: R_cw21 => R_cw22
   modifier: CheYP_cw (raises the rate)
   rate = CheYP_cw * R_cw21 * (44 - 21) * kassR_cw
   with kassR_cw = 0.5341
44. R_ccw21ass: R_ccw21 => R_ccw22
   modifier: CheYP_ccw (raises the rate)
   rate = CheYP_ccw * R_ccw21 * (44 - 21) * kassR_cc
   with kassR_cc = 0.5341
45. R_cw22ass: R_cw22 => R_cw23
   modifier: CheYP_cw (raises the rate)
   rate = CheYP_cw * R_cw22 * (44 - 22) * kassR_cw
   with kassR_cw = 0.5341
46. R_ccw22ass: R_ccw22 => R_ccw23
   modifier: CheYP_ccw (raises the rate)
   rate = CheYP_ccw * R_ccw22 * (44 - 22) * kassR_cc
   with kassR_cc = 0.5341
47. R_cw23ass: R_cw23 => R_cw24
   modifier: CheYP_cw (raises the rate)
   rate = CheYP_cw * R_cw23 * (44 - 23) * kassR_cw
   with kassR_cw = 0.5341
48. R_ccw23ass: R_ccw23 => R_ccw24
   modifier: CheYP_ccw (raises the rate)
   rate = CheYP_ccw * R_ccw23 * (44 - 23) * kassR_cc
   with kassR_cc = 0.5341
49. R_cw24ass: R_cw24 => R_cw25
   modifier: CheYP_cw (raises the rate)
   rate = CheYP_cw * R_cw24 * (44 - 24) * kassR_cw
   with kassR_cw = 0.5341
50. R_ccw24ass: R_ccw24 => R_ccw25
   modifier: CheYP_ccw (raises the rate)
   rate = CheYP_ccw * R_ccw24 * (44 - 24) * kassR_cc
   with kassR_cc = 0.5341
51. R_cw25ass: R_cw25 => R_cw26
   modifier: CheYP_cw (raises the rate)
   rate = CheYP_cw * R_cw25 * (44 - 25) * kassR_cw
   with kassR_cw = 0.5341
52. R_ccw25ass: R_ccw25 => R_ccw26
   modifier: CheYP_ccw (raises the rate)
   rate = CheYP_ccw * R_ccw25 * (44 - 25) * kassR_cc
   with kassR_cc = 0.5341
53. R_cw26ass: R_cw26 => R_cw27
   modifier: CheYP_cw (raises the rate)
   rate = CheYP_cw * R_cw26 * (44 - 26) * kassR_cw
   with kassR_cw = 0.5341
54. R_ccw26ass: R_ccw26 => R_ccw27
   modifier: CheYP_ccw (raises the rate)
   rate = CheYP_ccw * R_ccw26 * (44 - 26) * kassR_cc
   with kassR_cc = 0.5341
55. R_cw27ass: R_cw27 => R_cw28
   modifier: CheYP_cw (raises the rate)
   rate = CheYP_cw * R_cw27 * (44 - 27) * kassR_cw
   with kassR_cw = 0.5341
56. R_ccw27ass: R_ccw27 => R_ccw28
   modifier: CheYP_ccw (raises the rate)
   rate = CheYP_ccw * R_ccw27 * (44 - 27) * kassR_cc
   with kassR_cc = 0.5341
57. R_cw28ass: R_cw28 => R_cw29
   modifier: CheYP_cw (raises the rate)
   rate = CheYP_cw * R_cw28 * (44 - 28) * kassR_cw
   with kassR_cw = 0.5341
58. R_ccw28ass: R_ccw28 => R_ccw29
   modifier: CheYP_ccw (raises the rate)
   rate = CheYP_ccw * R_ccw28 * (44 - 28) * kassR_cc
   with kassR_cc = 0.5341
59. R_cw29ass: R_cw29 => R_cw30
   modifier: CheYP_cw (raises the rate)
   rate = CheYP_cw * R_cw29 * (44 - 29) * kassR_cw
   with kassR_cw = 0.5341
60. R_ccw29ass: R_ccw29 => R_ccw30
   modifier: CheYP_ccw (raises the rate)
   rate = CheYP_ccw * R_ccw29 * (44 - 29) * kassR_cc
   with kassR_cc = 0.5341
61. R_cw30ass: R_cw30 => R_cw31
   modifier: CheYP_cw (raises the rate)
   rate = CheYP_cw * R_cw30 * (44 - 30) * kassR_cw
   with kassR_cw = 0.5341
62. R_ccw30ass: R_ccw30 => R_ccw31
   modifier: CheYP_ccw (raises the rate)
   rate = CheYP_ccw * R_ccw30 * (44 - 30) * kassR_cc
   with kassR_cc = 0.5341
63. R_cw31ass: R_cw31 => R_cw32
   modifier: CheYP_cw (raises the rate)
   rate = CheYP_cw * R_cw31 * (44 - 31) * kassR_cw
   with kassR_cw = 0.5341
64. R_ccw31ass: R_ccw31 => R_ccw32
   modifier: CheYP_ccw (raises the rate)
   rate = CheYP_ccw * R_ccw31 * (44 - 31) * kassR_cc
   with kassR_cc = 0.5341
65. R_cw32ass: R_cw32 => R_cw33
   modifier: CheYP_cw (raises the rate)
   rate = CheYP_cw * R_cw32 * (44 - 32) * kassR_cw
   with kassR_cw = 0.5341
66. R_ccw32ass: R_ccw32 => R_ccw33
   modifier: CheYP_ccw (raises the rate)
   rate = CheYP_ccw * R_ccw32 * (44 - 32) * kassR_cc
   with kassR_cc = 0.5341
67. R_cw33ass: R_cw33 => R_cw34
   modifier: CheYP_cw (raises the rate)
   rate = CheYP_cw * R_cw33 * (44 - 33) * kassR_cw
   with kassR_cw = 0.5341
68. R_ccw33ass: R_ccw33 => R_ccw34
   modifier: CheYP_ccw (raises the rate)
   rate = CheYP_ccw * R_ccw33 * (44 - 33) * kassR_cc
   with kassR_cc = 0.5341
69. R_cw34ass: R_cw34 => R_cw35
   modifier: CheYP_cw (raises the rate)
   rate = CheYP_cw * R_cw34 * (44 - 34) * kassR_cw
   with kassR_cw = 0.5341
70. R_ccw34ass: R_ccw34 => R_ccw35
   modifier: CheYP_ccw (raises the rate)
   rate = CheYP_ccw * R_ccw34 * (44 - 34) * kassR_cc
   with kassR_cc = 0.5341
71. R_cw35ass: R_cw35 => R_cw36
   modifier: CheYP_cw (raises the rate)
   rate = CheYP_cw * R_cw35 * (44 - 35) * kassR_cw
   with kassR_cw = 0.5341
72. R_ccw35ass: R_ccw35 => R_ccw36
   modifier: CheYP_ccw (raises the rate)
   rate = CheYP_ccw * R_ccw35 * (44 - 35) * kassR_cc
   with kassR_cc = 0.5341